Organism: Streptococcus pyogenes serotype M1

Member: Phosphate acyltransferase, gene plsX (SPy_0022), UniProt P65742, EC 2.3.1.274
  a fatty acyl-[ACP] + phosphate = an acyl phosphate + holo-[ACP] [RHEA:42292]
  Location: Cytoplasm
  Evidence for the pathway: by sequence model
Member: Glycerol-3-phosphate acyltransferase, gene plsY (SPy_0908), UniProt P67168, EC 2.3.1.275
  an acyl phosphate + sn-glycerol 3-phosphate = a 1-acyl-sn-glycero-3-phosphate + phosphate [RHEA:34075]
  Location: Cell membrane; Multi-pass membrane protein
  Function: Catalyzes the transfer of an acyl group from acyl-phosphate (acyl-PO(4)) to glycerol-3-phosphate (G3P) to form lysophosphatidic acid (LPA). This enzyme utilizes acyl-phosphate as fatty acyl donor, but not acyl-CoA or acyl-ACP.
  Evidence for the pathway: by sequence model

Pathway: phospholipid metabolism (lipid metabolism) in Streptococcus pyogenes serotype M1.
